Reaction: Cholesterol-Ester-9,12,15,18-Tetraco (MNXM1092256) + H2O (WATER) = tetracosatetraenoic acid n-6 (MNXM12999) + cholesterol (MNXM726122)
Not balanced or not checked.
Compounds:
- Cholesterol-Ester-9,12,15,18-Tetraco (MNXM1092256; biggM:M01483)
- H2O (WATER; mnx:WATER), H2O, charge 0, SMILES [H]O[H]
- tetracosatetraenoic acid n-6 (MNXM12999; chebi:187924), C24H40O2, charge 0, SMILES CCCCCCCCCCCCCCC/C=C/C=C/C=C/C=C/C(=O)O
- cholesterol (MNXM726122; chebi:16113), C27H46O, charge 0, SMILES CC(C)CCC[C@@H](C)[C@H]1CC[C@H]2[C@@H]3CC=C4C[C@@H](O)CC[C@]4(C)[C@H]3CC[C@]12C

The same reaction in each source database:
- BiGG: H+ + Chsterol c + Tetracosatetraenoic acid n-6 = H2O H2O + Cholesterol-Ester-9,12,15,18-Tetraco

Names: Steryl-Ester Acylhydrolase

Source identifiers: BiGG HMR_3737
MetaNetX MNXR158808
